Reaction: H2O + Ac-Arg-Pro-Leu-Glu-Ser-Asn-Ala-Val <-> Ser-Asn-Ala-Val + Ac-Arg-Pro-Leu-Glu (SABIO-RK)

Homo sapiens: Metalloendopeptidases (EC 3.4.24).
  H2O + Ac-Arg-Pro-Leu-Glu-Ser-Asn-Ala-Val => Ac-Arg-Pro-Leu-Glu + Ser-Asn-Ala-Val; rate law Michaelis-Menten; recombinant; pH 7.5, 30 °C; Km(Ac-Arg-Pro-Leu-Glu-Ser-Asn-Ala-Val) 0.002 M, kcat/Km(Ac-Arg-Pro-Leu-Glu-Ser-Asn-Ala-Val) 20 M^-1 s^-1, concentration(Ac-Arg-Pro-Leu-Glu-Ser-Asn-Ala-Val) 0.0002 to 0.004 M, kcat 0.04 s^-1, concentration(unknown compound) 2.6e-07 M